SynGO synapse annotation of Dagla
Organism: Mus musculus
Type: Gene Ontology causal activity model
Rationale: Fig.2: "Endocannabinoid-Mediated Retrograde Suppression Is Absent in the Cerebellum of α-KO Mice" Fig.3: "Endocannabinoid-Mediated Retrograde Suppression Is Absent in the Hippocampus and Striatum of α-KO Mice" Note1: the retrograde aspect of the effect is demonstrated by the effect of depolarization of the postsynaptic cell that has effects on the presynaptic release of neurotransmitter. Note2: The effect is shown to be on GABAergic and Glutamatergic synaptic currents in the hippocampus and striatum. I did not have sufficient space in the menus to accomodate this combinatorial complexity.. Experimental description: "Mice were decapitated following CO2 anesthesia, a..."

Annotated activities:
1. activity of Dagla [PMID 20159446]
   part of: retrograde trans-synaptic signaling by endocannabinoid (occurs in hippocampal formation) [PMID 20159446]

2. activity of Dagla [PMID 20159446]
   part of: retrograde trans-synaptic signaling by endocannabinoid (occurs in striatum) [PMID 20159446]

3. activity of Dagla [PMID 20159446]
   part of: retrograde trans-synaptic signaling by endocannabinoid (occurs in cerebellum) [PMID 20159446]

Gene products: Dagla